Pathway figure: NF-AT signaling and leukocyte interactions have been enriched by GeneGo
Paper: Understanding the Pathogenesis of Kawasaki Disease by Network and Pathway Analysis. Yu-wen Lv, et al. Comput Math Methods Med. 2013;2013:989307. PMC3606754, F3
Text mining of the figure suggests these Homo sapiens genes: BCR, ZAP70, LAT, CD40, IL4R, IL4, STAT6, ITK, LCK, CCR3, CA1, IL13RA1, JAK2
